# Pcna-Msh2-Msh6 complex

Organism: Mus musculus
Source: CORUM
Purification: affinity chromatography technologies;  cosedimentation through density gradients
Reference: PMID 10219083

Subunits (3):
- Msh2 (mutS homolog 2): DNA mismatch repair protein Msh2
- Msh6 (mutS homolog 6): DNA mismatch repair protein Msh6
- Pcna (proliferating cell nuclear antigen): Proliferating cell nuclear antigen

Functions: DNA repair; nucleus
